MNXR205883: reaction in the MetaNetX namespace

Reaction: lactulose [side 1] = lactulose [side 2]
Mass and charge balanced. Transport between compartments.
Compounds:
- lactulose (MNXM727315; chebi:6359), C12H22O11, charge 0, SMILES OC[C@H]1O[C@@H](O[C@@H]2[C@@H](CO)O[C@](O)(CO)[C@H]2O)[C@H](O)[C@@H](O)[C@H]1O

The same reaction in each source database:
- VMH LACTLtex: Lactulose [extracellular] => Lactulose [periplasm]
